Relations of Homo sapiens JPT2 in PhosphoSitePlus, through Pathway Commons

JPT2 has its phosphorylation controlled by CDK2 [PMID 16602700, 16964243, 17924679, 18212344, 18220336, 18452278 and 37 more].